Decrease, Prevent chitin degradation by chitinases leads to Weak, Procuticle protection
Key event relationship 2756, AOP-Wiki
Upstream event: Decrease, Prevent chitin degradation by chitinases
Downstream event: Weak, Procuticle protection

Part of:
- Knickkopf leading to mortality (AOP 467)